Reaction: H+ + NADPH + O2 + (-)-Limonene <-> H2O + NADP+ + (-)-trans-Isopiperitenol (SABIO-RK)
Pathways: Biosynthesis of secondary metabolites; Monoterpenoid biosynthesis
KEGG Reaction: R02469